cell surface receptor signaling pathway 1 (Mouse)
Organism: Mus musculus
Type: Gene Ontology causal activity model
Sourced From: R-HSA-1236394 and R-HSA-1250220
Gene products: Erbb4, Gabra1, Nrg2

Steps, upstream to downstream:
1. ErbB-4 class receptor binding, enabled by Nrg2 [PMID 24218551]
   input: Erbb4 [PMID 24218551]
   occurs in: extracellular region [PMID 9168115]
   part of: cell surface receptor signaling pathway [PMID 9168115]
   directly positively regulates (+) step 2 (Erbb4 GABA receptor binding) [PMID 24218551]
2. GABA receptor binding, enabled by Erbb4 [PMID 24218551]
   input: Gabra1 [PMID 24218551]
   occurs in: plasma membrane (part of postsynaptic density membrane (part of pvalb chandelier GABAergic interneuron)) [PMID 24218551]
   part of: cell surface receptor signaling pathway [PMID 24218551]